Reaction: H+ + NADPH + O2 + Acetylcyclohexane <-> Unknown + H2O + NADP+ (SABIO-RK)
MetaNetX Reaction: MNXR131165

Pseudomonas fluorescens: 4-hydroxyacetophenone monooxygenase (EC 1.14.13.84).
  - Acetylcyclohexane + NADPH + O2 + H+ => NADP+ + H2O + Unknown; rate law Michaelis-Menten; recombinant; pH 7.5, 30 °C; concentration(Acetylcyclohexane) 0 to 0.02 M, concentration(NADPH) 0.00025 M, kcat/Km(Acetylcyclohexane) 810 M^-1 s^-1, Km(Acetylcyclohexane) 0.0048 ± 0.0009 M, kcat 3.9 ± 0.3 s^-1